Regulon: ycbG regulon
Organism: Bacillus subtilis 168
Source: SubtiWiki
transcription regulator (GntR family)
Function: regulation of glucarate/galactarate utilization
Locus: BSU_02500

Repressed targets (7):
Operon ycbC-ycbD-ycbE-ycbF-ycbG-ycbH-ycbJ
  - ycbC (BSU_02460), 5-dehydro-4-deoxyglucarate dehydratase
  - ycbD (BSU_02470), NADP+-dependent alpha-ketoglutaric semialdehyde dehydrogenase
  - ycbE (BSU_02480), galactarate/glucarate transporter in (proton symport)
  - ycbF (BSU_02490), glucarate dehydratase
  - ycbG (BSU_02500), transcription regulator (GntR family)
  - ycbH (BSU_02510), galactarate dehydratase
  - ycbJ (BSU_02520), unknown
